Pathway: carnitine metabolism
Organism: Salmonella dublin (strain CT_02021853)

Class: Amine and polyamine metabolism

Member: Crotonobetainyl-CoA reductase, gene caiA (SeD_A0079), UniProt B5FHG7, EC 1.3.8.13
  4-(trimethylamino)butanoyl-CoA + oxidized [electron-transfer flavoprotein] + H(+) = crotonobetainyl-CoA + reduced [electron-transfer flavoprotein] [RHEA:51584]
  Cofactors: FAD
  Location: Cytoplasm
  Evidence for the pathway: by sequence model
Member: Crotonobetaine/carnitine--CoA ligase, gene caiC (SeD_A0077), UniProt B5FHG5, EC 6.2.1.48
  4-(trimethylamino)butanoate + ATP + CoA = 4-(trimethylamino)butanoyl-CoA + AMP + diphosphate [RHEA:55960]
  crotonobetaine + ATP + CoA = crotonobetainyl-CoA + AMP + diphosphate [RHEA:30079]
  (R)-carnitine + ATP + CoA = (R)-carnitinyl-CoA + AMP + diphosphate [RHEA:28514]
  Evidence for the pathway: by sequence model
Member: Carnitinyl-CoA dehydratase, gene caiD (SeD_A0076), UniProt B5FHG4, EC 4.2.1.149
  (R)-carnitinyl-CoA = crotonobetainyl-CoA + H2O [RHEA:28338]
  Evidence for the pathway: by sequence model
Member: Carnitine operon protein CaiE, gene caiE (SeD_A0075), UniProt B5FHG3
  Function: Overproduction of CaiE stimulates the activity of CaiB and CaiD.
  Evidence for the pathway: by sequence model
Member: L-carnitine/gamma-butyrobetaine antiporter, gene caiT (SeD_A0080), UniProt B5FHG8
  4-(trimethylamino)butanoate(in) + (R)-carnitine(out) = 4-(trimethylamino)butanoate(out) + (R)-carnitine(in) [RHEA:29427]
  Location: Cell inner membrane; Multi-pass membrane protein
  Evidence for the pathway: by sequence model
Member: Protein FixA, gene fixA (SeD_A0082), UniProt B5FHH0
  Function: Required for anaerobic carnitine reduction. May bring reductant to CaiA.
  Evidence for the pathway: by sequence model
